Organism: Mus musculus
Source: iPTMnet
Note: the organism is that of the substrates

Substrates (phosphorylation sites) (2):
- Myl2 (myosin, light polypeptide 2, regulatory, cardiac, slow): S14 (UniProt); S15 (UniProt); PMID 20445002
- Myl9 (myosin, light polypeptide 9, regulatory): S20 (UniProt); T19 (UniProt); PMID 17015463, 29799007

Enzyme: MLCK
